A KEGG ortholog group

Pathways
- MAPK signaling pathway - plant (map04016)

Functional classification
- KEGG Orthology (KO) > Brite Hierarchies > Protein families: metabolism > Protein kinases
- Enzymes > 2. Transferases > 2.7  Transferring phosphorus-containing groups > 2.7.11  Protein-serine/threonine kinases > 2.7.11.24  mitogen-activated protein kinase
- Protein kinases > Serine/threonine kinases: CMGC group > MAPK family [OT]

This ortholog is mitogen-activated protein kinase 7/14.
KEGG ortholog K20537
Symbol: MPK7_14
EC: 2.7.11.24

Genes in model organisms
- Arabidopsis thaliana (thale cress): MPK7, MPK14

Cross-references
- GO: 0004707

References
- Mizoguchi T et al. ATMPKs: a gene family of plant MAP kinases in Arabidopsis thaliana. FEBS Lett 336:440-4 (1993) PMID:8282107
- Doczi R et al. The Arabidopsis mitogen-activated protein kinase kinase MKK3 is upstream of group C mitogen-activated protein kinases and participates in pathogen signaling. Plant Cell 19:3266-79 (2007) doi:10.1105/tpc.106.050039
